Relations of Homo sapiens S-succinyl-L-cysteine(2-) in HumanCyc, through Pathway Commons
These relations were computed from reaction records, so a cited paper may support only one of the underlying steps.

S-succinyl-L-cysteine(2-) is produced from L-cysteine zwitterion; fumarate(2-).